A drug

Properties:
Formula: C12H16N3O3P
Exact mass: 281.0929
Mol weight: 281.25

Efficacy:
Antineoplastic, Alkylating agent

Targets:
DNA

Class:
Antineoplastic
DG01677  Alkylating agent
DG01723  Ethylene imine
DG01722  Thiotepa type ethylene imine

Name of this drug: Benzodepa (USAN/INN)
KEGG drug D03090

Classification:
Drug groups > Antineoplastic > DG01677  Alkylating agent > DG01723  Ethylene imine > DG01722  Thiotepa type ethylene imine

Comment:
thiotepa derivative

Cross-references:
CAS: 1980-45-6
PubChem: 17397245
LigandBox: D03090
NIKKAJI: J7.835B
